MNXR196768: reaction in the MetaNetX namespace

Reaction: NADH (MNXM10) + 2,4-didehydro-inositol (MNXM1368217) + 2 H(+) (MNXM1) = scyllo-inosose (MNXM1102164) + NAD(+) (MNXM8)
Mass and charge balanced.
Compounds:
- NADH (MNXM10; chebi:57945), C21H27N7O14P2, charge -2, SMILES NC(=O)C1=CN([C@@H]2O[C@H](COP(=O)([O-])OP(=O)([O-])OC[C@H]3O[C@@H](N4C=NC5=C4N=CN=C5N)[C@H](O)[C@@H]3O)[C@@H](O)[C@H]2O)C=CC1
- 2,4-didehydro-inositol (MNXM1368217; seedM:cpd32543), C6H7O6, charge -1, SMILES O=C1C(O)=C([O-])[C@@H](O)[C@H](O)[C@H]1O
- H(+) (MNXM1; mnx:PROTON), H, charge 1, SMILES [H+]
- scyllo-inosose (MNXM1102164; chebi:17811), C6H10O6, charge 0, SMILES O=C1[C@@H](O)[C@H](O)[C@@H](O)[C@H](O)[C@H]1O
- NAD(+) (MNXM8; chebi:57540), C21H26N7O14P2, charge -1, SMILES NC(=O)C1=CC=C[N+]([C@@H]2O[C@H](COP(=O)([O-])OP(=O)([O-])OC[C@H]3O[C@@H](N4C=NC5=C4N=CN=C5N)[C@H](O)[C@@H]3O)[C@@H](O)[C@H]2O)=C1

The same reaction in each source database:
- ModelSEED rxn43968: NAD + 2-Inosose = NADH + H+ + 2,4-didehydro-inositol
